Enzyme: Lyn
Species: Rattus norvegicus
Database: iPTMnet
Note: the organism is that of the substrates

Substrates (phosphorylation sites) (1):
- Lyn (LYN proto-oncogene, Src family tyrosine kinase): Y397 (UniProt); Y508 (UniProt); PMID 9477973, 22673903
